Curated chemical-gene interactions, Comparative Toxicogenomics Database
Organism: Sus scrofa

Effects on cell and tissue processes:
- the compound results in increased relaxation of vascular associated smooth muscle, in Coronary Vessels, Muscle, Smooth, Vascular (PMID 9436812)

Compound: UD CG 212 Cl (MeSH C047936)
